MNXR116058: N-methyl-L-glutamate:acceptor oxidoreductase (demethylating)

Reaction: formaldehyde (MNXM1364673) + a reduced two electron carrier (MNXM36) + L-glutamate (MNXM741173) = N-methyl-L-glutamate (MNXM2141) + Acceptor (MNXM8975) + H2O (WATER)
Not balanced or not checked.
Compounds:
- formaldehyde (MNXM1364673; chebi:16842), CH2O, charge 0, SMILES [H]C([H])=O
- a reduced two electron carrier (MNXM36; metacycM:Donor-H2), H4*, charge 0, SMILES [H][*]([H])([H])[H]
- L-glutamate (MNXM741173; chebi:29985), C5H8NO4, charge -1, SMILES [NH3+][C@@H](CCC(=O)[O-])C(=O)[O-]
- N-methyl-L-glutamate (MNXM2141; chebi:29083), C6H10NO4, charge -1, SMILES C[NH2+][C@@H](CCC(=O)[O-])C(=O)[O-]
- Acceptor (MNXM8975; keggC:C00028)
- H2O (WATER; mnx:WATER), H2O, charge 0, SMILES [H]O[H]
EC numbers: 1.5.99.5 (methylglutamate dehydrogenase)

The same reaction in each source database:
- MetaCyc METHYLGUTAMATE-DEHYDROGENASE-RXN: H2O + an oxidized electron carrier + N-methyl-L-glutamate => L-glutamate + a reduced two electron carrier + formaldehyde
- ModelSEED rxn20200 (N-methyl-L-glutamate:acceptor oxidoreductase (demethylating); METHYLGUTAMATE-DEHYDROGENASE-RXN.c; N-methyl-L-glutamate:(acceptor) oxidoreductase (demethylating); N-methylglutamate dehydrogenase; methylglutamate dehydrogenase): H2O + N-Methyl-L-glutamate + Acceptor = L-Glutamate + Formaldehyde + Donor-H2
- ModelSEED rxn20201 (N-methyl-L-glutamate:acceptor oxidoreductase (demethylating); METHYLGUTAMATE-DEHYDROGENASE-RXN.e; N-methyl-L-glutamate:(acceptor) oxidoreductase (demethylating); N-methylglutamate dehydrogenase; methylglutamate dehydrogenase): H2O + N-Methyl-L-glutamate + Acceptor = L-Glutamate + Formaldehyde + Donor-H2
